# Lymphoid tissues
Organism: Homo sapiens
Source: UniProt tissue, tissue

Members (36):
1. AFF3, BIRC3, C3AR1, CLEC12A, CLEC2B, CRTAM, CTLA4, CXCR6, DGUOK, DHX32, GOLM1, GPR15, GPR183, HCP5, IL21R, IL27RA, IRF8, KLF15, LIME1, LPXN, LTB4R, MSC, MZB1, NOTCH1, OTUB1, PTPN22, RAP1GAP, RNF125, RYBP, SIPA1, STOML2, SYTL1, TMEM119, TNFSF13, ZBTB18, ZNF304